Organism: Finegoldia magna (strain ATCC 29328 / DSM 20472 / WAL 2508) (Peptostreptococcus magnus)

Sub-pathway: NAD(+) from deamido-NAD(+) (ammonia route)
Step 1 of 1: NH(3)-dependent NAD(+) synthetase, gene nadE (FMG_0894), UniProt B0S1S2, EC 6.3.1.5
  deamido-NAD(+) + NH4(+) + ATP = AMP + diphosphate + NAD(+) + H(+) [RHEA:21188]
  Function: Catalyzes the ATP-dependent amidation of deamido-NAD to form NAD. Uses ammonia as a nitrogen source.
  Evidence for the pathway: by sequence model

Pathway: NAD(+) biosynthesis (cofactor biosynthesis) in Finegoldia magna (strain ATCC 29328 / DSM 20472 / WAL 2508) (Peptostreptococcus magnus).
